THAP11: innate immunity interactions
Curated in InnateDB. Organism: Homo sapiens.

CTBP1 interacts with THAP11 (physical association). coimmunoprecipitation, epithelial cell, embryonic kidney cell line, PMID 21988832; affinity chromatography technology, PMID 21988832